Causal activity model. Organism: Saccharomyces cerevisiae S288C.

1. activity of CPX-576 [direct assay: PMID 19159085]
   occurs in: nucleus [PMID 19159085, PMID 19218425, PMID 9094309]

Gene products: CPX-576

Model: enabled by CPX-576 Scer